PURA (purine rich element binding protein A)
Homo sapiens, CollecTRI2

Regulator class: DNA-binding transcription factor
Content: signed links from curated resources and from text mining of abstracts (ExTRI2); counts in brackets are statements of an increase or a decrease

Activated targets (24):
- ST6GAL2 (ST6 beta-galactoside alpha-2,6-sialyltransferase 2): ExTRI2, GEREDB (2 up, 0 down); PMID 19768537
- TGFB1 (transforming growth factor beta 1): ExTRI2, NTNU Curated (2 up, 0 down); PMID 9383706
- APBB1 (amyloid beta precursor protein binding family B member 1): NTNU Curated; PMID 9359867
- DDX6 (DEAD-box helicase 6): ExTRI2; PMID 36651277
- PCK2 (phosphoenolpyruvate carboxykinase 2, mitochondrial): ExTRI2 (4 up, 0 down); PMID 33142842
- PDGFA (platelet derived growth factor subunit A): ExTRI2, GEREDB (5 up, 0 down); PMID 15777709
- RNF112 (ring finger protein 112): ExTRI2 (5 up, 0 down); PMID 33333713
- CDK5 (cyclin dependent kinase 5): ExTRI2; PMID 12972605
- CDH2 (cadherin 2): ExTRI2; PMID 37139839
- SLC2A1 (solute carrier family 2 member 1): ExTRI2; PMID 29307761
- INS (insulin): ExTRI2; PMID 7773292
- ITGAX (integrin subunit alpha X): ExTRI2 (3 up, 0 down); PMID 11937543
- SNAI2 (snail family transcriptional repressor 2): ExTRI2 (2 up, 0 down); PMID 33144099
- CD79A (CD79a molecule): ExTRI2 (3 up, 0 down); PMID 7657701, 10457364, 9282330
- SP7 (Sp7 transcription factor): ExTRI2; PMID 17299995
- CASP8 (caspase 8): ExTRI2; PMID 24819879
- CDK5R1 (cyclin dependent kinase 5 regulatory subunit 1): ExTRI2; PMID 12491158
- RHOA (ras homolog family member A): ExTRI2; PMID 22553010
- MBP (myelin basic protein): ExTRI2 (6 up, 0 down); PMID 9712838, 10457364, 15695521, 7657701, 9282330
- NPEPPS (aminopeptidase puromycin sensitive): ExTRI2; PMID 19267365
- LSM14A (LSM14A mRNA processing body assembly factor): ExTRI2; PMID 36651277
- CDKN1A (cyclin dependent kinase inhibitor 1A): ExTRI2; PMID 18413735
- RUNX2 (RUNX family transcription factor 2): ExTRI2; PMID 17299995
- CSH2 (chorionic somatomammotropin hormone 2): ExTRI2; PMID 14645500

Repressed targets (20):
- ACTA2 (actin alpha 2, smooth muscle): ExTRI2, NTNU Curated (2 up, 1 down); PMID 24446247, 18344281
- APP (amyloid beta precursor protein): ExTRI2, NTNU Curated (0 up, 4 down); PMID 18780968, 34504314
- AR (androgen receptor): ExTRI2, HTRI, TRRUST, GEREDB, DoRothEA_A (0 up, 8 down); PMID 18413735, 19790234
- BAX (BCL2 associated X, apoptosis regulator): ExTRI2; PMID 18258596
- EGR1 (early growth response 1): ExTRI2; PMID 16741963, 11417483
- FAS (Fas cell surface death receptor): ExTRI2, TRRUST, GEREDB (0 up, 3 down); PMID 10903433
- FOS (Fos proto-oncogene, AP-1 transcription factor subunit): ExTRI2; PMID 10814831
- FUS (FUS DNA/RNA binding protein): ExTRI2; PMID 26728149
- HLA-C (major histocompatibility complex, class I, C): ExTRI2; PMID 31980816
- IGFBP3 (insulin like growth factor binding protein 3): ExTRI2; PMID 35945453
- IGHMBP2 (immunoglobulin mu DNA binding protein 2): ExTRI2; PMID 15282343
- IL9 (interleukin 9): ExTRI2 (4 up, 2 down); PMID 37909329
- MCAT (malonyl-CoA-acyl carrier protein transacylase): ExTRI2; PMID 10318844, 11751932
- MYH6 (myosin heavy chain 6): ExTRI2, SIGNOR, GEREDB (0 up, 5 down); PMID 12933792, 32792557
- PARP1 (poly(ADP-ribose) polymerase 1): ExTRI2; PMID 26710916
- PCNA (proliferating cell nuclear antigen): ExTRI2, TRRUST, GEREDB (0 up, 3 down); PMID 18386260
- RAD51 (RAD51 recombinase): ExTRI2 (2 up, 1 down); PMID 18630497
- SPN (sialophorin): ExTRI2, GEREDB, NTNU Curated (1 up, 4 down); PMID 11722429, 12411317
- SRSF1 (serine and arginine rich splicing factor 1): ExTRI2 (0 up, 2 down); PMID 27257867
- TNF (tumor necrosis factor): ExTRI2 (2 up, 2 down); PMID 11730934

Targets with no sign in the literature, given a positive sign by the database's default rules (15):
- ALDOB (aldolase, fructose-bisphosphate B): ExTRI2; PMID 16376299
- CLU (clusterin): ExTRI2; PMID 7951411
- ERBB2 (erb-b2 receptor tyrosine kinase 2): ExTRI2, TRRUST; PMID 22899247
- GATA2 (GATA binding protein 2): GEREDB; PMID 15464585
- GIT1 (GIT ArfGAP 1): ExTRI2; PMID 19720825
- INSR (insulin receptor): ExTRI2; PMID 34108502
- JAG1 (jagged canonical Notch ligand 1): ExTRI2; PMID 34108502
- LHX8 (LIM homeobox 8): ExTRI2; PMID 34504314
- MCM7 (minichromosome maintenance complex component 7): ExTRI2; PMID 12972605
- MYC (MYC proto-oncogene, bHLH transcription factor): ExTRI2; PMID 9185164, 15707957, 7951411
- RAC1 (Rac family small GTPase 1): ExTRI2; PMID 22553010
- RBM8A (RNA binding motif protein 8A): ExTRI2; PMID 10500218
- SST (somatostatin): ExTRI2; PMID 10814831, 8959022
- TAAR5 (trace amine associated receptor 5): ExTRI2; PMID 12933792
- VLDLR (very low density lipoprotein receptor): ExTRI2; PMID 34108502
